TRNA modification in Ruegeria pomeroyi (strain ATCC 700808 / DSM 15171 / DSS-3) (Silicibacter pomeroyi)

Class: tRNA modification

Member: tRNA-cytidine(32) 2-sulfurtransferase, gene ttcA (SPO0534), UniProt Q5LW09, EC 2.8.1.-
  cytidine(32) in tRNA + S-sulfanyl-L-cysteinyl-[cysteine desulfurase] + AH2 + ATP => 2-thiocytidine(32) in tRNA + L-cysteinyl-[cysteine desulfurase] + A + AMP + diphosphate + H(+) [RHEA:57048]
  Cofactors: Mg(2+), [4Fe-4S] cluster
  Location: Cytoplasm
  Evidence for the pathway: by sequence model
